PCYT1A (phosphate cytidylyltransferase 1A, choline)
Homo sapiens, PhosphoSitePlus regulatory sites

Protein type: EC 2.7.7.15; Lipid Metabolism - glycerophospholipid; Transferase
UniProt: P49585

Modified sites with a known effect (6):
- K57 ubiquitylation: EIEVDFSkPYVRVTM | function: protein degradation; molecular association, regulation; intracellular localization | protein binding: KPNA1 (disrupted) | PMID 19332566
- S315 phosphorylation: GRMLQAIsPKQSPSS | function: intracellular localization; phosphorylation | note: induces STAT3 phosphorylation | PMID 32186954; 38280862
- S319 phosphorylation: QAISPKQsPSSSPTR | function: intracellular localization; phosphorylation | note: induces STAT3 phosphorylation | PMID 32186954; 38280862
- S323 phosphorylation: PKQSPSSsPTRERSP | function: phosphorylation | note: induces STAT3 phosphorylation | PMID 38280862
- Y359 phosphorylation: SRHKAAAyDISEDEE | function: intracellular localization | PMID 32186954
- S362 phosphorylation: KAAAYDIsEDEED__ | function: intracellular localization | PMID 32186954
